OptFlux repository model iTZ479: Energy Metabolism
Organism: Thermotoga maritima MSB8
14 reactions and 30 genes.

1. H+-exporting ATPase (ATPS1), EC 3.6.3.6
   ATP [cytoplasm] + H+ [cytoplasm] + H2O [cytoplasm] → ADP [cytoplasm] + Phosphate [cytoplasm] + 2 H+ [extracellular]
   Genes: TM_1612 and TM_1616 and TM_1609 and TM_1610 and TM_1615 and TM_1614 and TM_1611 and TM_1613

2. ATP synthase (10 protons for three ATP) (ATPS10_3)
   3 ADP [cytoplasm] + 3 Phosphate [cytoplasm] + 10 H+ [extracellular] → 3 ATP [cytoplasm] + 7 H+ [cytoplasm] + 3 H2O [cytoplasm]
   Genes: TM_1612 and TM_1616 and TM_1609 and TM_1610 and TM_1615 and TM_1614 and TM_1611 and TM_1613

3. ATP synthase (four protons for one ATP) (ATPS4)
   ADP [cytoplasm] + Phosphate [cytoplasm] + 4 H+ [extracellular] → ATP [cytoplasm] + 3 H+ [cytoplasm] + H2O [cytoplasm]
   Genes: TM_1612 and TM_1616 and TM_1609 and TM_1610 and TM_1615 and TM_1614 and TM_1611 and TM_1613

4. deoxyribose-phosphate aldolase reversible (DRPAr)
   2-Deoxy-D-ribose 5-phosphate ⇌ Acetaldehyde + Glyceraldehyde 3-phosphate  (cytoplasm)
   Genes: TM_1559

5. quinon:iron(III) oxidoreductase (FERIRDe)
   Ubiquinol [cytoplasm] + 2 Fe3+ [extracellular] → Ubiquinone [cytoplasm] + 2 Fe2+ [extracellular] + 2 H+ [extracellular]

6. Official Name Ferredoxin hydrogenase (HYDFDi)
   ferredoxin (reduced form 4:2) + 2 H+ → ferredoxin (oxidized form 4:2) + H2  (cytoplasm)
   Genes: TM_1426 and TM_1425 and TM_1424

7. NAD-linked hydrogenase (NAD_H2), EC 1.12.1.2, 1.12.1.5
   H+ + Nicotinamide adenine dinucleotide - reduced → H2 + Nicotinamide adenine dinucleotide  (cytoplasm)
   Genes: TM_1426 and TM_1425 and TM_1424

8. NADH dehydrogenase (NADHDH)
   3 H+ [cytoplasm] + Nicotinamide adenine dinucleotide - reduced [cytoplasm] + Ubiquinone [cytoplasm] → Nicotinamide adenine dinucleotide [cytoplasm] + Ubiquinol [cytoplasm] + 2 H+ [extracellular]
   Genes: TM_1216 or TM_1215 or TM_0201 or TM_1213 or (TM_1105 or TM_1212) or TM_1214 or TM_1211 or (TM_0228 or TM_0010) or TM_0012

9. NADPH:flavin oxidoreductase (NADPDH1)
   Flavin adenine dinucleotide oxidized [cytoplasm] + 3 H+ [cytoplasm] + Nicotinamide adenine dinucleotide phosphate - reduced [cytoplasm] → Flavin adenine dinucleotide reduced [cytoplasm] + Nicotinamide adenine dinucleotide phosphate [cytoplasm] + 2 H+ [extracellular]
   Genes: TM_0428 and TM_0427

10. inorganic diphosphatase (PPA), EC 3.6.1.1
   H2O + Diphosphate → H+ + 2 Phosphate  (cytoplasm)
   Genes: TM_0587 or TM_0913

11. inorganic diphosphatase (one proton translocation) (PPA_1), EC 3.6.1.1
   H2O [cytoplasm] + Diphosphate [cytoplasm] → 2 Phosphate [cytoplasm] + H+ [extracellular]
   Genes: TM_0174

12. succinate dehydrogenase cytochrome b (SUCD3)
   Flavin adenine dinucleotide reduced + Ubiquinone ⇌ Flavin adenine dinucleotide oxidized + Ubiquinol  (cytoplasm)
   Genes: TM_0428 and TM_0427

13. sulfide dehydrogenase (SULFDH), EC 1.8.1.18
   H+ + Nicotinamide adenine dinucleotide phosphate - reduced + Sulfur → Hydrogen sulfide + Nicotinamide adenine dinucleotide phosphate  (cytoplasm)

14. thioredoxin reductase (NADPH) (TRDR), EC 1.6.4.5, 1.8.1.9
   H+ + Nicotinamide adenine dinucleotide phosphate - reduced + Oxidized thioredoxin → Nicotinamide adenine dinucleotide phosphate + Reduced thioredoxin  (cytoplasm)
   Genes: TM_0134 or TM_0869